FBXL17: pathway-derived functional interactions
Reactome functional interaction network. Organism: Homo sapiens.

- FBXL17 acts on [catalysis, shared input] RPS27A, UBA52, UBB, UBC.
- FBXL17 is functionally linked, without direction, to [same complex, shared input] BACH1, CUL1, RBX1, SKP1, SKP2.
- FBXL17 is functionally linked, without direction, to [shared input] MAFK.